Pathway: L-tryptophan biosynthesis
Organism: Burkholderia multivorans (strain ATCC 17616 / 249)

Class: Amino-acid biosynthesis

Sub-pathway: L-tryptophan from chorismate
Step 2 of 5: Anthranilate phosphoribosyltransferase, gene trpD (Bmul_2862), UniProt Q845X9, EC 2.4.2.18
  N-(5-phospho-beta-D-ribosyl)anthranilate + diphosphate = 5-phospho-alpha-D-ribose 1-diphosphate + anthranilate [RHEA:11768]
  Cofactors: Mg(2+)
  Evidence for the pathway: by sequence model
Step 4 of 5: Indole-3-glycerol phosphate synthase, gene trpC (Bmul_2863), UniProt A9AJ43, EC 4.1.1.48
  1-(2-carboxyphenylamino)-1-deoxy-D-ribulose 5-phosphate + H(+) = (1S,2R)-1-C-(indol-3-yl)glycerol 3-phosphate + CO2 + H2O [RHEA:23476]
  Evidence for the pathway: by sequence model
Step 5 of 5: Tryptophan synthase alpha chain, gene trpA (Bmul_4620), UniProt A9AMA5, EC 4.2.1.20
  (1S,2R)-1-C-(indol-3-yl)glycerol 3-phosphate + L-serine = D-glyceraldehyde 3-phosphate + L-tryptophan + H2O [RHEA:10532]
  Evidence for the pathway: by sequence model
